Protein: Rrad (Ras-related associated with diabetes)
Species: Mus musculus
Database: PhosphoSitePlus regulatory sites
Protein type: G protein; G protein, monomeric; G protein, monomeric, RGK
UniProt: O88667

Modified sites with a known effect (5):
- S26 phosphorylation: ERDRRRGsTPWGPAP | function: activity, induced; molecular association, regulation | protein binding: CACNA1C (disrupted) | note: induces Cav1.2 currents | PMID 31969708
- S39 phosphorylation: APPLHRRsMPVDERD | function: activity, induced; molecular association, regulation | protein binding: CACNA1C (disrupted) | note: induces Cav1.2 currents | PMID 31969708
- S273 phosphorylation: AGTRRREsLGKKAKR | function: molecular association, regulation; intracellular localization | protein binding: CACNB2 (disrupted) | PMID 38227371
- S299 phosphorylation: KMAFRAKsKSCHDLS | function: molecular association, regulation; intracellular localization | protein binding: 14-3-3 beta (disrupted) | PMID 17605760
- S301 phosphorylation: AFRAKSKsCHDLSVL | function: activity, induced; molecular association, regulation; intracellular localization | protein binding: CACNB2 (disrupted); CACNA1C (disrupted) | PMID 31969708; 38227371
